# 4-(beta-D-Ribofuranosyl)aniline 5'-phosphate
KEGG compound C20559

[Properties]
- Formula: C11H16NO7P
- Exact mass: 305.0664
- Mol weight: 305.22

[Reactions]
- 5-Phospho-alpha-D-ribose 1-diphosphate + 4-Aminobenzoate <=> 4-(beta-D-Ribofuranosyl)aniline 5'-phosphate + CO2 + Diphosphate (R10337, EC 2.4.2.54)
- 6-Hydroxymethyl-7,8-dihydropterin diphosphate + 4-(beta-D-Ribofuranosyl)aniline 5'-phosphate <=> N-[(7,8-Dihydropterin-6-yl)methyl]-4-(beta-D-ribofuranosyl)aniline 5'-phosphate + Diphosphate (R10339, EC 2.5.1.105)

[Pathways]
- Folate biosynthesis (map00790)

[Cross-references]
- PubChem: 172232296
